TFAP2D (transcription factor AP-2 delta)
Homo sapiens, CollecTRI

Content: signed transcription factor to target gene interactions collected from curated and text-mined resources

Activated targets (4):
- CALB2 (calbindin 2): ExTRI, NTNU curated; PMID 12359331, 15093134
- POU4F3 (POU class 4 homeobox 3): Pavlidis2021; PMID 21858141
- ST8SIA2 (ST8 alpha-N-acetyl-neuraminide alpha-2,8-sialyltransferase 2): ExTRI, SIGNOR; PMID 24462686
- BHLHE23 (basic helix-loop-helix family member e23): Pavlidis2021; PMID 21858141

Targets with no sign in the literature, counted as activated by default (5):
- ERBB3 (erb-b2 receptor tyrosine kinase 3): ExTRI; PMID 11859873
- CSTA (cystatin A): ExTRI; PMID 11095974
- OPRM1 (opioid receptor mu 1): ExTRI; PMID 12670713
- POU4F1 (POU class 4 homeobox 1): ExTRI; PMID 18924234
- ST8SIA4 (ST8 alpha-N-acetyl-neuraminide alpha-2,8-sialyltransferase 4): ExTRI; PMID 24462686
